LMO2-rearrangement to transcriptional activation
KEGG network element N00121, Homo sapiens
Type: Variant

[Definition]
(LMO2*+LDB1) == (LYL1+TCF3) => HHEX

[Steps]
Step 1: (LMO2*+LDB1) forms a complex with (LYL1+TCF3).
Step 2: (LYL1+TCF3) induces expression of HHEX.

[Variants]
* 4005v1 (LMO2*)  LMO2 rearrangement

[Genes]
* LMO2; LIM domain only 2 (GeneID 4005)
* LDB1; LIM domain binding 1 (GeneID 8861)
* LYL1; LYL1, basic helix-loop-helix family member (GeneID 4066)
* TCF3; transcription factor 3 (GeneID 6929)
* HHEX; hematopoietically expressed homeobox (GeneID 3087)

[Network maps]
* Transcription (cancer) (nt06240)

[Diseases]
* T-cell acute lymphoblastic leukemia (H00002)

[References]
* Curtis DJ and McCormack MP. The molecular basis of Lmo2-induced T-cell acute lymphoblastic leukemia. Clin Cancer Res 16:5618-23 (2010) doi:10.1158/1078-0432.CCR-10-0440
* Van Vlierberghe P et al. The cryptic chromosomal deletion del(11)(p12p13) as a new activation mechanism of LMO2 in pediatric T-cell acute lymphoblastic leukemia. Blood 108:3520-9 (2006) doi:10.1182/blood-2006-04-019927
